Lipoprotein biosynthesis (diacylglyceryl transfer) in Staphylococcus haemolyticus (strain JCSC1435)

Class: Protein modification

Member: Phosphatidylglycerol--prolipoprotein diacylglyceryl transferase, gene lgt (SH2128), UniProt Q4L4I8, EC 2.5.1.145
  L-cysteinyl-[prolipoprotein] + a 1,2-diacyl-sn-glycero-3-phospho-(1'-sn-glycerol) = an S-1,2-diacyl-sn-glyceryl-L-cysteinyl-[prolipoprotein] + sn-glycerol 1-phosphate + H(+) [RHEA:56712]
  Location: Cell membrane; Multi-pass membrane protein
  Evidence for the pathway: by sequence model
